MNXR164113: reaction in the MetaNetX namespace

Reaction: O2 + a coelenterazine = a coelenterazine dioxetanone
Mass and charge balanced.

The same reaction in each source database:
- MetaCyc RXN-18875: a coelenterazine + dioxygen => a coelenterazine dioxetanone
